MNXR157914: Glutaredoxinreductase(plasmoredoxin)

Reaction: Plasmoredoxin,oxidized + Glutaredoxin (reduced) = Plasmoredoxin,reduced + Glutaredoxin (oxidized)
Not balanced or not checked.
Compounds:
- Plasmoredoxin,oxidized (MNXM1094006; biggM:plrxox)
- Glutaredoxin (reduced) (MNXM741333; biggM:grxrd), C6H9NO2S2*2, charge 0, SMILES [*]C(=O)C(CS)NC(=O)C([*])CS
- Plasmoredoxin,reduced (MNXM1094007; biggM:plrxrd)
- Glutaredoxin (oxidized) (MNXM729075; biggM:grxox), C6H7NO2S2*2, charge 0, SMILES [*]C(=O)C1CSSCC([*])C(=O)N1

The same reaction in each source database:
- BiGG GRXR2 (Glutaredoxinreductase(plasmoredoxin)): Glutaredoxin (reduced) + Plasmoredoxin,oxidized = Glutaredoxin (oxidized) + Plasmoredoxin,reduced
